A compound

Properties
  Formula: C43H75NO16
  Exact mass: 861.5086
  Mol weight: 862.05

Classification
  Lipids > PK  Polyketides > PK04 Macrolides and lactone polyketides
  Prodrugs [br08324.html]

The compound described above: Erythromycin ethylsuccinate
KEGG compound C12796

Comment
  Same as: D01361

Cross-references
  CAS: 1264-62-6
  PubChem: 583185
  ChEBI: 31555
  LIPIDMAPS: LMPK05000001
  J-GLOBAL: J217.089B
